Signalling pathway activated by B1R agonists leading to iNOS-derived high output nitric oxide
A novel pathway for receptor-mediated post-translational activation of inducible nitric oxide synthase. Viktor Brovkovych, et al. J Cell Mol Med. 2011 Feb;15(2):258-269. PMC2888614, F9

Schematic diagram of the signalling pathway activated by B1R agonists leading to iNOS-derived high output nitric oxide. Expression of iNOS and the B1R are induced under inflammatory conditions. iNOS has constitutive activity, which can be further enhanced by B1R agonists DABK, DAKD or ACE inhibitors via B1R-dependent activation of the ERK/MAP kinase pathway as shown. This results in phosphorylation of iNOS at Ser745, leading to generation of high output nitric oxide in endothelial cells.
